A biosynthetic gene cluster
Organism: unidentified unclassified sequences. (NCBI taxon 12908)
Biosynthetic class: PKS
Locus: BD251846.1
Annotation: completeness unknown, quality questionable, entry retired (Missing publication).

Annotated genes
- ctg1_orf2

References: patent jp2002528068a

This cluster makes nogalamycin (MIBiG BGC0000251).

Compounds
- nogalamycin: C39H49NO16, 787.3051 Da; SMILES C[C@H]1[C@@H]([C@@]([C@H]([C@@H](O1)O[C@H]2C[C@]([C@@H](C3=C2C(=C4C(=C3)C(=O)C5=C6C(=CC(=C5C4=O)O)[C@@]7([C@@H]([C@H]([C@@H]([C@H](O6)O7)O)N(C)C)O)C)O)C(=O)OC)(C)O)OC)(C)OC)OC; structure evidence: Mass spectrometry [patent jp2002528068a]; database ids pubchem:5289019